Organism: Streptomyces coelicolor A3(2)
Source: Abasy Atlas

Repressed targets (5):
- wblA (SCO3579): weak evidence
- SCO5881, response regulator: weak evidence
- SCO3217, transcriptional regulator: weak evidence
- actII-4 (SCO5085), actinorhodin cluster activator protein: weak evidence
- redD (SCO5877), transcriptional regulator RedD: weak evidence

Regulon: SCO1712 regulon
